Pathway figure: Oncogenic Signaling Disruptor, NDRG1: Molecular and Cellular Mechanisms of Activity
Paper: The Oncogenic Signaling Disruptor, NDRG1: Molecular and Cellular Mechanisms of Activity. Jason Chekmarev, et al. Cells. 2021 Sep;10(9):2382. PMC8465210, F15
Possible Homo sapiens genes, matched automatically to the figure's text: HGF, CRK, GAB1, SRC

Caption: The c-Met/Crk/JNK pathway is enhanced by GAB1 and c-Cbl by promoting JNK phosphorylation. (A) c-Met is activated by hepatocyte growth factor (HGF), leading to its autophosphorylation. The adaptor protein, Gab1, recognizes and binds to phosphotyrosine residues on activated c-Met. Then c-Met phosphorylates Gab1 and enables it to recruit Crk (via Tyr residue) to promote JNK phosphorylation. (B) Similarly, c-Cbl also recognizes and binds to the phosphotyrosine residues on activated c-Met. Subsequently, c-Cbl is phosphorylated by c-Met-induced Src kinases at either Tyr700 or Tyr774, which enables the recruitment of Crk and the enhancement of JNK phosphorylation. In addition, c-Cbl simultaneously ubiquitinates the c-Met receptor, resulting in its degradation. Both c-Cbl and GAB1 enhance JNK phosphorylation, which promotes cellular transformation.
